One subsystem of OptFlux repository model iCY1106, a genome-scale metabolic model of an organism that the file does not name: 35 reactions and 31 genes.

1. cysteine synthase;O-acetylhomoserine (thiol)-lyase, EC 2.5.1.47, 2.5.1.49
   thiosulfate + reduced thioredoxin + o-acetyl-l-serine => H+ + acetate + l-cysteine + sulfite + oxidized thioredoxin  (cytoplasm)
   Genes: MA-139-75

2. Cystathionine gamma-synthase, EC 2.5.1.48
   l-cysteine + o-acetyl-l-homoserine => H+ + acetate + l-cystathionine  (cytoplasm)
   Genes: MA-162-360

3. cystathionine lyase, EC 4.4.1.8
   H2O + l-cystathionine => pyruvate + ammonia + l-homocysteine  (cytoplasm)
   Genes: MA-213-249

4. Methionine synthase, EC 2.1.1.13, 2.2.1.6
   l-homocysteine + 5-methyltetrahydrofolate => tetrahydrofolate + L-methionine  (cytoplasm)
   Genes: (MA-120-577) or (MA-090-276)

5. methionine adenosyltransferase, EC 2.5.1.6
   adenosine 5'-triphosphate + H+ + H2O + L-methionine => orthophosphate + diphosphate + s-adenosyl-l-methionine  (cytoplasm)
   Genes: (MA-213-353) or (MA-139-100)

6. adenosylmethionine decarboxylase, EC 4.1.1.50
   H+ + s-adenosyl-l-methionine <=> CO2 + s-adenosylmethioninamine  (cytoplasm)
   Genes: MA-184-218

7. spermidine synthase, EC 2.5.1.16
   s-adenosylmethioninamine + putrescine => H+ + spermidine + 5'-methylthioadenosine  (cytoplasm)
   Genes: MA-112-288

8. S-methyl-5-thioadenosine:phosphate S-methyl-5-thio-alpha-D-ribosyl-transferase, EC 2.4.2.28
   orthophosphate + 5'-methylthioadenosine => adenine + S-methyl-5-thio-alpha-D-ribose 1-phosphate  (cytoplasm)
   Genes: MA-090-476

9. methylthioribose-1-phosphate isomerase, EC 5.3.1.23
   S-methyl-5-thio-alpha-D-ribose 1-phosphate => H+ + 5-Methylthio-5-deoxy-D-ribulose 1-phosphate  (cytoplasm)
   Genes: MA-184-460

10. methylthioribose-1-phosphate isomerase:dehydratase, EC 4.2.1.109
   5-Methylthio-5-deoxy-D-ribulose 1-phosphate => H2O + 5-(methylthio)-2,3-dioxopentyl phosphate  (cytoplasm)
   Genes: MA-189-215

11. 5-(methylthio)-2,3-dioxopentyl-phosphate phosphohydrolase (isomerizing), EC 3.1.3.77
   H+ + H2O + 5-(methylthio)-2,3-dioxopentyl phosphate => orthophosphate + 1,2-dihydroxy-5-(methylthio)pent-1-en-3-one  (cytoplasm)
   Genes: MA-090-161

12. 1,2-dihydroxy-3-keto-5-methylthiopentene dioxygenase, EC 1.13.11.53
   oxygen + 1,2-dihydroxy-5-(methylthio)pent-1-en-3-one => 2 H+ + formate + 3-nethylthiopropionate + carbon monoxide  (cytoplasm)
   Genes: MA-153-283

13. 1,2-dihydroxy-3-keto-5-methylthiopentene dioxygenase, EC 1.13.11.54
   oxygen + 1,2-dihydroxy-5-(methylthio)pent-1-en-3-one => 2 H+ + formate + 4-nethylthio-2-oxobutanoate  (cytoplasm)
   Genes: MA-153-283

14. Transferases, EC 2.6.1.5, 2.6.1.57
   l-glutamate + 4-nethylthio-2-oxobutanoate => 2-oxoglutarate + L-methionine  (cytoplasm)
   Genes: (MA-270-196) or (MA-073-575)

15. aspartate aminotransferase, EC 2.6.1.1
   2-oxoglutarate + l-cysteine => l-glutamate + nercaptopyruvate  (cytoplasm)
   Genes: MA-189-169

16. aspartate aminotransferase, EC 2.6.1.1
   l-glutamate + 3-sulfopyruvate <=> 2-oxoglutarate + l-cysteate  (cytoplasm)
   Genes: MA-189-169

17. L-aspartate:2-oxoglutarate aminotransferase, EC 2.6.1.1
   2-oxoglutarate + 3-sulfino-l-alanine => l-glutamate + 3-Sulfinylpyruvate  (cytoplasm)
   Genes: MA-189-169

18. adenosylhomocysteinase, EC 3.3.1.1
   H2O + s-adenosyl-l-homocysteine <=> l-homocysteine + adenosine  (cytoplasm)
   Genes: (MA-090-530) or (MA-297-522)

19. Cystathionine gamma-synthase, EC 2.5.1.48
   l-cysteine + o-succinyl-l-homoserine => H+ + l-cystathionine + succinate  (cytoplasm)
   Genes: MA-162-360

20. Cystathionine gamma-synthase, EC 2.5.1.48
   H2O + o-succinyl-l-homoserine <=> H+ + ammonia + succinate + 2-oxobutanoate  (cytoplasm)
   Genes: MA-162-360

21. Cysteine dioxygenase, EC 1.13.11.20
   oxygen + l-cysteine => H+ + 3-sulfino-l-alanine  (cytoplasm)
   Genes: (MA-182-55) or (MA-184-136)

22. cystathionine lyase, EC 4.4.1.1, 4.4.1.8
   H2O + l-cysteine => H+ + pyruvate + ammonia + hydrogen sulfide  (cytoplasm)
   Genes: MA-334-567

23. Cystathionine gamma-synthase, EC 2.5.1.48
   hydrogen sulfide + o-succinyl-l-homoserine => l-homocysteine + succinate  (cytoplasm)
   Genes: MA-162-360

24. O-acetylhomoserine lyase, EC 2.5.1.49
   hydrogen sulfide + o-acetyl-l-homoserine => acetate + l-homocysteine  (cytoplasm)
   Genes: MA-139-75

25. homoserine O-acetyl transferase, EC 2.3.1.31
   acetyl coenzyme a + l-homoserine => CoA + o-acetyl-l-homoserine  (cytoplasm)
   Genes: (MA-067-304) or (MA-334-436) or (MA-073-279)

26. O-acetylhomoserine, EC 2.5.1.49
   o-acetyl-l-homoserine + methanethiol => H+ + acetate + L-methionine  (cytoplasm)
   Genes: MA-139-75

27. L-methionine (R)-S-oxide reductase, EC 1.8.4.14
   reduced thioredoxin + l-nethionine s-oxide => H2O + oxidized thioredoxin + L-methionine  (cytoplasm)
   Genes: MA-049-3

28. methylthioribose-1-phosphate isomerase:dehydratase, EC 5.3.1.23, 4.2.1.109
   s-nethyl-5-thio-d-ribose 1-phosphate => H2O + 5-(methylthio)-2,3-dioxopentyl phosphate  (cytoplasm)
   Genes: MA-189-215

29. cysteine synthase, EC 2.5.1.47
   thiosulfate + o-acetyl-l-serine => acetate + H+ + s-sulfo-l-cysteine  (mitochondrion)
   Genes: (MA-120-51) or (MA-173-126)

30. cysteine synthase, EC 2.5.1.47
   o-acetyl-l-serine + hydrogen sulfide => acetate + l-cysteine  (mitochondrion)
   Genes: (MA-120-51) or (MA-173-126)

31. cystathionine lyase, EC 4.4.1.1, 4.4.1.8
   H2O + l-cysteine => pyruvate + H+ + ammonia + hydrogen sulfide  (mitochondrion)
   Genes: (MA-213-249) or (MA-334-567)

32. aspartate aminotransferase, EC 2.6.1.1
   2-oxoglutarate + l-cysteine => l-glutamate + nercaptopyruvate  (mitochondrion)
   Genes: (MA-162-320) or (MA-334-14)

33. aspartate aminotransferase, EC 2.6.1.1
   l-glutamate + 3-sulfopyruvate <=> 2-oxoglutarate + l-cysteate  (mitochondrion)
   Genes: (MA-162-320) or (MA-334-14)

34. L-aspartate:2-oxoglutarate aminotransferase, EC 2.6.1.1
   2-oxoglutarate + 3-sulfino-l-alanine => l-glutamate + 3-Sulfinylpyruvate  (mitochondrion)
   Genes: (MA-162-320) or (MA-334-14)

35. thiosulfate/3-mercaptopyruvate sulfurtransferase, EC 2.8.1.1, 2.8.1.2
   nercaptopyruvate + sulfite => pyruvate + thiosulfate  (mitochondrion)
   Genes: MA-268-181

Subsystem: Amino Acid Metabolism:Cysteine and methionine metabolism